MIG6-GBR2-AXL complex
Homo sapiens, CORUM

Functions: regulation of protein kinase activity
Purification: pull down
Reference: PMID 19815557

Subunits (3):
- AXL (AXL receptor tyrosine kinase): Tyrosine-protein kinase receptor UFO
- ERRFI1 (ERBB receptor feedback inhibitor 1): ERBB receptor feedback inhibitor 1
- GRB2 (growth factor receptor bound protein 2): Growth factor receptor-bound protein 2
